Oxidative stress in TGFB1-mediated fibrosis
Oxidative Stress in Radiation-Induced Cardiotoxicity. Zhang Ping, et al. Oxid Med Cell Longev. 2020;2020:3579143. PMC7071808, F2

Oxidative stress in TGF-β1-mediated fibrosis. Radiation induces reactive oxygen species (ROS), and ROS can activate TGF-β1, resulting in the generation of thrombin and the activation of platelets to promote further production of ROS and TGF-β1. TGF-β1 binds to Type I (TbRI) and Type II (TbRII) transmembrane receptors, activating the Smad pathway and the TAK1/MKK3/p38 pathway through the specific nuclear signaling transduction molecule, TRAF6. The Smad pathway requires a number of inflammatory cytokines, in particular IL-6 and IL-8, to mediate collagen synthesis. TGF-β1 activates the TAK1/MKK3/p38 signaling pathway and downregulates autophagy-mediated collagen degradation, which may further promote the synthesis of collagen, form a fibrotic environment, cause atherosclerosis and ischemic heart disease, and may even lead to heart failure.

Text mining of the figure suggests these Homo sapiens genes: TRAF6, SMAD2, SMAD3
